Curated chemical-gene interactions, Comparative Toxicogenomics Database
Organism: Mus musculus

The compound results in increased expression of mRNA:
- Bcl2 (PMID 17342403)

The compound results in decreased expression of mRNA:
- Tnf (PMID 17342403)

Interactions in context:
- the compound inhibits the reaction [Glucose results in increased expression of FN1 mRNA] (PMID 14520012)

Compound: Enalaprilat (MeSH D015773)
